Increase, Renal pathology due to VTG deposition leads to Increased Mortality
Key event relationship 3258, AOP-Wiki
Upstream event: Increase, Renal pathology due to VTG deposition
Downstream event: Increased Mortality

Part of:
- Estrogen receptor agonism leading to reduced survival and population growth due to renal failure (AOP 536)

Biological plausibility:
The kidneys perform a suite of physiological roles that are critical for organismal homeostasis including waste excretion, osmoregulation, and fluid homeostasis (Preuss, 1993). The renal system can incur damage from a variety of sources which can lead to a loss of renal functions such as decreased glomerular filtration rate or impaired clearance of waste products which can lead to death (McKee & Wingert, 2015).
For example, in fish exposed to estrogenic compounds there is evidence that excessive production of vitellogenin (VTG), which leads to renal failure, increases mortality in fish (Herman & Kincaid, 1988). Generally, the molecular mass of proteins in glomerular filtrate are lower than albumin but when proteins like VTG are deposited in the kidneys they cannot be resorbed and the excess protein can lead to glomerular rupturing or hemorrhaging (Tojo & Kinugasa, 2012). Ultimately these pathologies can cause acute renal failure resulting in mortality.

Empirical evidence:
- Male summer flounder injected with 17β-estradiol (E2) had increased levels of circulating VTG. The accumulation of VTG resulted in obstruction or rupture of renal glomeruli. Glomerular injury including immunoreactive hyalin material within the glomerular capsule, increased drainage into Bowman’s space and renal tubules. Mortality observed after E2 treatment likely resulted from acute renal failure associated with excessive VTG accumulation in the kidney (Folmar et al., 2001).
- High mortality was observed in rainbow trout fed E2. The accumulation of circulating VTG most likely resulted in hypertrophy of the kidneys (Herman & Kincaid, 1988).
- Abdel-Tawwab et al. (2020) found that in European sea bass fed dietary zearalenone combined with exposure to a pathogen, Vibrio alginolyticus, increased mortality. A depletion of serum total protein, albumin, and globulin was observed in in zearalenone fed fish which resulted in kidney dysfunction and ultimately increased mortality.
- Exposure to microcystin-LR (MC-LR) resulted in kidney lesions consisting of coagulative tubular necrosis with a dilation of Bowman's space and caused mortality in rainbow trout (Kotak et al., 1996). Mortality is most likely due to MC-LR resulting in significantly dysregulating proteins related to ionic regulation (Shahmohamadloo et al., 2022).
- Laboratory in vivo aquatic exposures of fathead minnow to EE2 led to renal pathology within 16 weeks, concomitant with macroscopic evidence of osmoregulatory dysfunction and morbidity (Länge et al., 2001).
- Proliferative kidney disease caused by Tetracapsuloides bryosalmonae in salmonid fish result in significant kidney lesions and often resulted in mortality (e.g., Bettge et al., 2009; Schmidt-Posthaus et al., 2015; Sterud et al., 2007).
- In male fathead minnows exposed to the estrogenic PFAS FC-10 diol for 21 days neuropathy in the kidneys was observed, specifically tubule dilation, tubule protein, enlarged glomeruli, glomerular protein, and thickened basement membranes. Additionally, interstitial and intravascular proteinaceous fluid was significantly elevated. Elevated mortality in males was also observed (Ankley et al. in prep).

Taxonomic applicability:
Taxonomic applicability: All vertebrates with functional kidneys.
Life stage: This KER is applicable to all life stages following the differentiation of the kidney.
Sex: This KER is applicable to both sexes.

References:
- Abdel-Tawwab, M., Khalifa, E., Diab, A. M., Khallaf, M. A., Abdel-Razek, N., & Khalil, R. H. (2020). Dietary garlic and chitosan alleviated zearalenone toxic effects on performance, immunity, and challenge of European sea bass, Dicentrarchus labrax, to Vibrio alginolyticus infection. Aquaculture International, 28, 493-510.
- Bettge, K., Wahli, T., Segner, H., & Schmidt-Posthaus, H. (2009). Proliferative kidney disease in rainbow trout: time-and temperature-related renal pathology and parasite distribution. Diseases of aquatic organisms, 83(1), 67-76.
- Folmar, L. C., Gardner, G. R., Schreibman, M. P., Magliulo-Cepriano, L., Mills, L. J., Zaroogian, G., Gutjahr-Gobell, R., Haebler, R., Horowitz, D. B., & Denslow, N. D. (2001). Vitellogenin-induced pathology in male summer flounder (Paralichthys dentatus). Aquatic Toxicology, 51(4), 431-441.
- Herman, R. L., & Kincaid, H. L. (1988). Pathological effects of orally administered estradiol to rainbow trout. Aquaculture, 72(1-2), 165-172.
- Kotak, B. G., Semalulu, S., Fritz, D. L., Prepas, E. E., Hrudey, S. E., & Coppock, R. W. (1996). Hepatic and renal pathology of intraperitoneally administered microcystin-LR in rainbow trout (Oncorhynchus mykiss). Toxicon, 34(5), 517-525.
- Länge, R., Hutchinson, T. H., Croudace, C. P., Siegmund, F., Schweinfurth, H., Hampe, P., Panter, G. H., & Sumpter, J. P. (2001). Effects of the synthetic estrogen 17α‐ethinylestradiol on the life‐cycle of the fathead minnow (Pimephales promelas). Environmental Toxicology and Chemistry: An International Journal, 20(6), 1216-1227.
- McKee, R. A., & Wingert, R. A. (2015). Zebrafish Renal Pathology: Emerging Models of Acute Kidney Injury. Current Pathobiology Reports, 3(2), 171-181. https://doi.org/10.1007/s40139-015-0082-2
- Preuss, H. G. (1993). Basics of renal anatomy and physiology. Clinics in laboratory medicine, 13(1), 1-11.
- Schmidt-Posthaus, H., Hirschi, R., & Schneider, E. (2015). Proliferative kidney disease in brown trout: Infection level, pathology and mortality under field conditions. Diseases of aquatic organisms, 114(2), 139-146.
- Shahmohamadloo, R. S., Ortiz Almirall, X., Simmons, D. B. D., Poirier, D. G., Bhavsar, S. P., & Sibley, P. K. (2022). Fish tissue accumulation and proteomic response to microcystins is species-dependent. Chemosphere, 287, 132028. https://doi.org/https://doi.org/10.1016/j.chemosphere.2021.132028
- Sterud, E., Forseth, T., Ugedal, O., Poppe, T. T., Jørgensen, A., Bruheim, T., Fjeldstad, H.-P., & Mo, T. A. (2007). Severe mortality in wild Atlantic salmon Salmo salar due to proliferative kidney disease (PKD) caused by Tetracapsuloides bryosalmonae (Myxozoa). Diseases of aquatic organisms, 77(3), 191-198.
- Tojo, A., & Kinugasa, S. (2012). Mechanisms of glomerular albumin filtration and tubular reabsorption. Int J Nephrol, 2012, 481520. https://doi.org/10.1155/2012/481520